Relations of Homo sapiens FGFR4 in INOH, through Pathway Commons
These relations were computed from reaction records, so a cited paper may support only one of the underlying steps. Where INOH names a whole class, such as kinases, every member is listed, tested or not.

FGFR4 changes the state of AKT1 [PMID 1374684, 1381348, 2466336, 2833705, 7543144, 7624799 and 118 more]; AKT2 [PMID 1374684, 1381348, 2466336, 2833705, 7543144, 7624799 and 123 more]; AKT3 [PMID 1374684, 1381348, 2466336, 2833705, 7543144, 7624799 and 118 more].
FGFR4 controls phosphorylation of AKT1 [PMID 15996891, 16303314]; AKT2 [PMID 15996891, 16303314]; AKT3 [PMID 15996891, 16303314].